MNXR167996: reaction in the MetaNetX namespace

Reaction: hexadecanoate + hexadecanoyl-sn-glycero-3-phosphocholine = 1,2-dihexadecanoyl-sn-glycero-3-phosphocholine + H2O
Not balanced or not checked.

The same reaction in each source database:
- Rhea 41384: 1,2-dihexadecanoyl-sn-glycero-3-phosphocholine + H2O = hexadecanoyl-sn-glycero-3-phosphocholine + hexadecanoate + H(+)
